(2R,6Z)-2-hydroxy-6-(hydroxymethylidene)-2,5-dimethylcyclohex-4-ene-1,3-dione (cpd34938) in ModelSEED biochemistry

formula C9H10O4, charge 0, mass 182.176; SMILES CC1=CC(=O)[C@@](C)(O)C(=O)/C1=C\O; InChIKey OCYDARSQXVAYSD-XTULLQBASA-N

MetaCyc CPD-18147

Formed in:
- O2 + H+ + NADH-P-OR-NOP + 3-methylorcinaldehyde <=> H2O + NAD-P-OR-NOP + (2R,6Z)-2-hydroxy-6-(hydroxymethylidene)-2,5-dimethylcyclohex-4-ene-1,3-dione (rxn40828)
Consumed in:
- O2 + 2-Oxoglutarate + (2R,6Z)-2-hydroxy-6-(hydroxymethylidene)-2,5-dimethylcyclohex-4-ene-1,3-dione => H2O + CO2 + Succinate + H+ + 4,7-dihydroxy-2-methyl-5-oxocyclohepta-1,3,6-triene-1-carbaldehyde (rxn42631)